MIM1 (SGD:S000005386) required for assembly of TOM complex of mitochondria
Organism: Saccharomyces cerevisiae S288C
Type: Gene Ontology causal activity model

Annotated activities:
- MIM1 acts in protein insertion into mitochondrial outer membrane [mutant phenotype: PMID 15608614]
- MIM1 has voltage-gated channel activity; occurs in mitochondrial outer membrane [direct assay: PMID 28916712]
- CPX-2281 has voltage-gated channel activity; occurs in mitochondrial outer membrane [direct assay: PMID 28916712]
Other statements:
- MIM1 (located in mitochondrial outer membrane) [direct assay: PMID 15326197]
- MIM1 (located in mitochondrial outer membrane) [direct assay: PMID 15608614]
- MIM1 (part of MIM complex) [physical interaction: PMID 22467864]
- MIM2 (part of MIM complex) [direct assay: PMID 22467864]
- MIM2 (part of MIM complex) [physical interaction: PMID 22467864]